Schematic of a hypothetical model of the entry and nucleocytoplasmic pathway of OGF including the cell cycle and downregulation of cell proliferation
Internalization of the opioid growth factor, [Met5]-enkephalin, is dependent on clathrin-mediated endocytosis for downregulation of cell proliferation. Fan Cheng, et al. Am J Physiol Regul Integr Comp Physiol. 2010 Sep;299(3):R774-R785. PMC3774178, F13

Schematic of a hypothetical model of the entry and nucleocytoplasmic pathway of OGF including the cell cycle and downregulation of cell proliferation. A: OGF enters by active transport by Clath-dependent uptake, binds to the OGF receptor (OGFr) at the outer nuclear envelope, courses in the paranuclear cytoplasm, and enters to nucleus by the NLS-karyopherin β1/Ran system. Kap, karyopherin; NLS, nuclear localization signal. B: subsequent events related to the effects of OGF-OGFr activation on the signaling pathways related to the cell cycle. Cdk 4/2, cyclin-dependent kinase 4/2; p16/p21 proteins 16 and 21; Rb, retinoblastoma; G1 to S, gap phase1 to synthesis.
